Variant: ANAPC7 mutation
KEGG variant 51434v1, Homo sapiens
Type: Loss of function
Gene: ANAPC7  anaphase promoting complex subunit 7

Variations
  mutations; OmimVar: 606949

Networks
  Chromosome cohesion and segregation (nt06512)

Diseases
  Ferguson-Bonni neurodevelopmental syndrome (H02584)

References
  Ferguson CJ et al. APC7 mediates ubiquitin signaling in constitutive heterochromatin in the developing mammalian brain. Mol Cell 82:90-105.e13 (2022) doi:10.1016/j.molcel.2021.11.031
